Protein: gpaD
Species: Dictyostelium discoideum
Database: Gene Ontology annotations (dictyBase)
Regulator gene: DDB_G0285425, G-protein subunit alpha 4

Activated targets (1):
- erkB (Q54QB1), ERK subfamily protein kinase: target of protein kinase regulator activity, mutant phenotype, during or as part of cellular response to cAMP, PMID 8670837; target of protein kinase regulator activity, mutant phenotype, during or as part of response to folic acid, PMID 9295311; target of protein kinase activator activity, direct assay, during or as part of cellular response to folic acid, PMID 19765570
